Caption: Simplified scheme of tetrahydrofolate synthesis pathway. DPS: dihydropteroate synthase; DHFS: dihydrofolate synthase; DHFR: dihydrofolate reductase. The yellow star indicates the potential targeted enzyme (DHFR)
Paper: Chemical profiling of volatile compounds of the essential oil of grey-leaved rockrose (Cistus albidus L.) and its antioxidant, anti-inflammatory, antibacterial, antifungal, and anticancer activity in vitro and in silico
. Amine Elbouzidi, et al. Front Chem. 2024;12(NA). PMC10905769, F6
Pathway figure: Simplified scheme of tetrahydrofolate synthesis pathway
